Glycerol degradation via glycerol kinase pathway in Yersinia pestis bv. Antiqua (strain Antiqua)

Class: Polyol metabolism

Sub-pathway: glycerone phosphate from sn-glycerol 3-phosphate (anaerobic route)
Step 1 of 1: Anaerobic glycerol-3-phosphate dehydrogenase subunit B, gene glpB (YPA_0197), UniProt Q1CBK6, EC 1.1.5.3
  a quinone + sn-glycerol 3-phosphate = dihydroxyacetone phosphate + a quinol [RHEA:18977]
  Cofactors: FMN
  Function: Conversion of glycerol 3-phosphate to dihydroxyacetone. Uses fumarate or nitrate as electron acceptor.
  Evidence for the pathway: by sequence model
